Left side:
- ergothioneine [ergothioneine(1+)] (outside): CHEBI:134344; formula C9H16N3O2S, charge 1; SMILES C[N+](C)(C)[C@@H](Cc1c[nH]c(S)[nH+]1)C(=O)[O-]
- Na(+) [sodium(1+)] (outside): CHEBI:29101; formula Na, charge 1; SMILES [Na+]
Right side:
- ergothioneine [ergothioneine(1+)] (inside): CHEBI:134344; formula C9H16N3O2S, charge 1; SMILES C[N+](C)(C)[C@@H](Cc1c[nH]c(S)[nH+]1)C(=O)[O-]
- Na(+) [sodium(1+)] (inside): CHEBI:29101; formula Na, charge 1; SMILES [Na+]
Reaction SMILES (left to right): C[N+](C)(C)[C@@H](CC1=CNC(S)=[NH+]1)C(=O)[O-].[Na+]>>C[N+](C)(C)[C@@H](CC1=CNC(S)=[NH+]1)C(=O)[O-].[Na+]
Status: approved, transport across a membrane, chemically balanced.

Enzymes curated in Swiss-Prot (4 proteins, 4 organisms):
- Homo sapiens (Human): SLC22A4, Solute carrier family 22 member 4 (Q9H015; experimental; PMID:15795384, PMID:20601551, PMID:29530864, PMID:33124720)
- Mus musculus (Mouse): Slc22a4, Solute carrier family 22 member 4 (Q9Z306; experimental; PMID:20224991, PMID:20601551)
- Rattus norvegicus (Rat): Slc22a4, Solute carrier family 22 member 4 (Q9R141; experimental; PMID:18670092)
- Papio anubis (Olive baboon): SLC22A4, Solute carrier family 22 member 4 (A9CB25; by similarity)

Literature: PMID:33124720, PMID:18670092, PMID:15795384

These participants make up RHEA:75843: ergothioneine(out) + Na(+)(out) = ergothioneine(in) + Na(+)(in)
Cross-references: Reactome R-HSA-549241.4
